Reaction: (1R,6R)-6-hydroxy-2-succinyl-cyclohexa-2,4-diene-1-carboxylate [side 1] = (1R,6R)-6-hydroxy-2-succinyl-cyclohexa-2,4-diene-1-carboxylate [side 2]
Mass and charge balanced. Transport between compartments.
Compounds:
- (1R,6R)-6-hydroxy-2-succinyl-cyclohexa-2,4-diene-1-carboxylate (MNXM727528; chebi:58689), C11H10O6, charge -2, SMILES O=C([O-])CCC(=O)C1=CC=C[C@@H](O)[C@@H]1C(=O)[O-]

The same reaction in each source database:
- ModelSEED: SHCHC [inside] = SHCHC [outside]

Names: TR_met687_c_p

Source identifiers: ModelSEED rxn32465
MetaNetX MNXR180166
